A glycan

## Properties
Mass: 2020.8
Composition: (Gal)2 (GlcNAc)3 (Man)3 (Neu5Ac)2

The glycan described above: (Gal)2 (GlcNAc)3 (Man)3 (Neu5Ac)2
KEGG glycan G00878
